Reaction: (S)-1-hydroxy-cis-N-methylcanadine + an oxidized flavin + H2O = a reduced flavin + (S)-cis-N-methylcanadine + O2
Not balanced or not checked.
Compounds:
- (S)-1-hydroxy-cis-N-methylcanadine (MNXM1372181; chebi:194530), C21H24NO5, charge 1, SMILES COC1=CC=C2C[C@H]3C4=C(O)C5=C(C=C4CC[N@@+]3(C)CC2=C1OC)OCO5
- an oxidized flavin (MNXM729100; chebi:60531), C12H8N4O2*, charge -1, SMILES [*]N1C2=CC(C)=C(C)C=C2N=C2C(=O)[N-]C(=O)N=C21
- H2O (WATER; mnx:WATER), H2O, charge 0, SMILES [H]O[H]
- a reduced flavin (MNXM728238; chebi:62787), C12H11N4O2*, charge 0, SMILES [*]N1C2=CC(C)=C(C)C=C2NC2=C1NC(=O)NC2=O
- (S)-cis-N-methylcanadine (MNXM732956; chebi:50540), C21H24NO4, charge 1, SMILES COC1=CC=C2C[C@H]3C4=CC5=C(C=C4CC[N@@+]3(C)CC2=C1OC)OCO5
- O2 (MNXM735438; chebi:15379), O2, charge 0, SMILES O=O

The same reaction in each source database:
- MetaCyc: (S)-cis-N-methylcanadine + a reduced [NADPH-hemoprotein reductase] + dioxygen => (S)-1-hydroxy-cis-N-methylcanadine + an oxidized [NADPH-hemoprotein reductase] + H2O

Names: (S)-N-methylcanadine 1-hydroxylase
EC numbers: 1.14.14.166 ((S)-N-methylcanadine 1-hydroxylase)
Source identifiers: MetaCyc RXN-13807
MetaNetX MNXR118315
